Curated chemical-gene interactions, Comparative Toxicogenomics Database (part 2 of 10)
Organism: Danio rerio

- the compound inhibits the reaction [RX3 gene mutant form affects the expression of BAXA mRNA] (PMID 27941970)
- the compound inhibits the reaction [RX3 gene mutant form affects the expression of BBC3 mRNA] (PMID 27941970)
- the compound inhibits the reaction [RX3 gene mutant form affects the expression of BBOX1 mRNA] (PMID 27941970)
- the compound inhibits the reaction [RX3 gene mutant form affects the expression of BCAN mRNA] (PMID 27941970)
- the compound inhibits the reaction [RX3 gene mutant form affects the expression of BCAS2 mRNA] (PMID 27941970)
- the compound inhibits the reaction [RX3 gene mutant form affects the expression of BCAT2 mRNA] (PMID 27941970)
- the compound inhibits the reaction [RX3 gene mutant form affects the expression of BCCIP mRNA] (PMID 27941970)
- the compound inhibits the reaction [RX3 gene mutant form affects the expression of BCKDHA mRNA] (PMID 27941970)
- the compound inhibits the reaction [RX3 gene mutant form affects the expression of BCKDHB mRNA] (PMID 27941970)
- the compound inhibits the reaction [RX3 gene mutant form affects the expression of BCL10 mRNA] (PMID 27941970)
- the compound inhibits the reaction [RX3 gene mutant form affects the expression of BCL2B mRNA] (PMID 27941970)
- the compound inhibits the reaction [RX3 gene mutant form affects the expression of BCL7A mRNA] (PMID 27941970)
- the compound inhibits the reaction [RX3 gene mutant form affects the expression of BCOR mRNA] (PMID 27941970)
- the compound inhibits the reaction [RX3 gene mutant form affects the expression of BCR mRNA] (PMID 27941970)
- the compound inhibits the reaction [RX3 gene mutant form affects the expression of BEND3 mRNA] (PMID 27941970)
- Alendronate inhibits the reaction [the compound results in decreased expression of BGLAP mRNA] (PMID 38442791)
- pinoresinol diglucoside inhibits the reaction [the compound results in decreased expression of BGLAP mRNA] (PMID 38442791)
- the compound inhibits the reaction [RX3 gene mutant form affects the expression of BICDL2 mRNA] (PMID 27941970)
- the compound inhibits the reaction [RX3 gene mutant form affects the expression of BIK mRNA] (PMID 27941970)
- the compound inhibits the reaction [RX3 gene mutant form affects the expression of BIN2B mRNA] (PMID 27941970)
- the compound inhibits the reaction [RX3 gene mutant form affects the expression of BLOC1S5 mRNA] (PMID 27941970)
- the compound inhibits the reaction [RX3 gene mutant form affects the expression of BLTP3B mRNA] (PMID 27941970)
- the compound inhibits the reaction [RX3 gene mutant form affects the expression of BMF2 mRNA] (PMID 27941970)
- the compound inhibits the reaction [RX3 gene mutant form affects the expression of BMP2K mRNA] (PMID 27941970)
- Alendronate inhibits the reaction [the compound results in decreased expression of BMP4 mRNA] (PMID 38442791)
- the compound inhibits the reaction [RX3 gene mutant form affects the expression of BMP4 mRNA] (PMID 27941970)
- pinoresinol diglucoside inhibits the reaction [the compound results in decreased expression of BMP4 mRNA] (PMID 38442791)
- the compound inhibits the reaction [RX3 gene mutant form affects the expression of BMPR2A mRNA] (PMID 27941970)
- the compound inhibits the reaction [RX3 gene mutant form affects the expression of BNC2 mRNA] (PMID 27941970)
- the compound inhibits the reaction [RX3 gene mutant form affects the expression of BPNT1 mRNA] (PMID 27941970)
- the compound inhibits the reaction [RX3 gene mutant form affects the expression of BPTF mRNA] (PMID 27941970)
- the compound inhibits the reaction [RX3 gene mutant form affects the expression of BRAT1 mRNA] (PMID 27941970)
- the compound inhibits the reaction [RX3 gene mutant form affects the expression of BRCA2 mRNA] (PMID 27941970)
- the compound inhibits the reaction [RX3 gene mutant form affects the expression of BRD1A mRNA] (PMID 27941970)
- the compound inhibits the reaction [RX3 gene mutant form affects the expression of BRD7 mRNA] (PMID 27941970)
- the compound inhibits the reaction [RX3 gene mutant form affects the expression of BRF1A mRNA] (PMID 27941970)
- the compound inhibits the reaction [RX3 gene mutant form affects the expression of BRINP1 mRNA] (PMID 27941970)
- the compound inhibits the reaction [RX3 gene mutant form affects the expression of BRINP3A.2 mRNA] (PMID 27941970)
- the compound inhibits the reaction [RX3 gene mutant form affects the expression of BRWD3 mRNA] (PMID 27941970)
- the compound inhibits the reaction [RX3 gene mutant form affects the expression of BSCL2 mRNA] (PMID 27941970)
- the compound inhibits the reaction [RX3 gene mutant form affects the expression of BSNB mRNA] (PMID 27941970)
- the compound inhibits the reaction [RX3 gene mutant form affects the expression of BTR02 mRNA] (PMID 27941970)
- the compound inhibits the reaction [RX3 gene mutant form affects the expression of BTR12 mRNA] (PMID 27941970)
- the compound inhibits the reaction [RX3 gene mutant form affects the expression of BZW1A mRNA] (PMID 27941970)
- the compound inhibits the reaction [RX3 gene mutant form affects the expression of C1GALT1LB mRNA] (PMID 27941970)
- the compound inhibits the reaction [RX3 gene mutant form affects the expression of C1QBP mRNA] (PMID 27941970)
- the compound inhibits the reaction [RX3 gene mutant form affects the expression of CABP5B mRNA] (PMID 27941970)
- the compound inhibits the reaction [RX3 gene mutant form affects the expression of CABP7B mRNA] (PMID 27941970)
- the compound inhibits the reaction [RX3 gene mutant form affects the expression of CACNA1BA mRNA] (PMID 27941970)
- the compound inhibits the reaction [RX3 gene mutant form affects the expression of CACNB1 mRNA] (PMID 27941970)
- the compound inhibits the reaction [RX3 gene mutant form affects the expression of CACNG3B mRNA] (PMID 27941970)
- the compound inhibits the reaction [RX3 gene mutant form affects the expression of CADM3 mRNA] (PMID 27941970)
- the compound inhibits the reaction [RX3 gene mutant form affects the expression of CALB2A mRNA] (PMID 27941970)
- the compound inhibits the reaction [RX3 gene mutant form affects the expression of CALCOCO1A mRNA] (PMID 27941970)
- the compound inhibits the reaction [RX3 gene mutant form affects the expression of CALM1B mRNA] (PMID 27941970)
- the compound inhibits the reaction [RX3 gene mutant form affects the expression of CALM3B mRNA] (PMID 27941970)
- the compound inhibits the reaction [RX3 gene mutant form affects the expression of CALR mRNA] (PMID 27941970)
- the compound inhibits the reaction [RX3 gene mutant form affects the expression of CAMSAP2A mRNA] (PMID 27941970)
- the compound inhibits the reaction [RX3 gene mutant form affects the expression of CAMSAP3 mRNA] (PMID 27941970)
- the compound inhibits the reaction [RX3 gene mutant form affects the expression of CAPN3B mRNA] (PMID 27941970)
- the compound inhibits the reaction [RX3 gene mutant form affects the expression of CAPSLA mRNA] (PMID 27941970)
- the compound inhibits the reaction [RX3 gene mutant form affects the expression of CAPZA1A mRNA] (PMID 27941970)
- the compound inhibits the reaction [RX3 gene mutant form affects the expression of CAPZA1B mRNA] (PMID 27941970)
- the compound inhibits the reaction [RX3 gene mutant form affects the expression of CASD1 mRNA] (PMID 27941970)
- the compound inhibits the reaction [RX3 gene mutant form affects the expression of CASKIN1 mRNA] (PMID 27941970)
- the compound inhibits the reaction [RX3 gene mutant form affects the expression of CASP10 mRNA] (PMID 27941970)
- the compound inhibits the reaction [RX3 gene mutant form affects the expression of CASPB mRNA] (PMID 27941970)
- the compound inhibits the reaction [RX3 gene mutant form affects the expression of CASZ1 mRNA] (PMID 27941970)
- the compound inhibits the reaction [RX3 gene mutant form affects the expression of CAVIN4B mRNA] (PMID 27941970)
- the compound inhibits the reaction [RX3 gene mutant form affects the expression of CBFA2T3 mRNA] (PMID 27941970)
- the compound inhibits the reaction [RX3 gene mutant form affects the expression of CBR1 mRNA] (PMID 27941970)
- the compound inhibits the reaction [RX3 gene mutant form affects the expression of CBWD mRNA] (PMID 27941970)
- the compound inhibits the reaction [RX3 gene mutant form affects the expression of CBX6A mRNA] (PMID 27941970)
- the compound inhibits the reaction [RX3 gene mutant form affects the expression of CBX8B mRNA] (PMID 27941970)
- the compound inhibits the reaction [RX3 gene mutant form affects the expression of CC2D1A mRNA] (PMID 27941970)
- the compound inhibits the reaction [RX3 gene mutant form affects the expression of CC2D1B mRNA] (PMID 27941970)
- the compound inhibits the reaction [RX3 gene mutant form affects the expression of CCDC102A mRNA] (PMID 27941970)
- the compound inhibits the reaction [RX3 gene mutant form affects the expression of CCDC125 mRNA] (PMID 27941970)
- the compound inhibits the reaction [RX3 gene mutant form affects the expression of CCDC135 mRNA] (PMID 27941970)
- the compound inhibits the reaction [RX3 gene mutant form affects the expression of CCDC136B mRNA] (PMID 27941970)
- the compound inhibits the reaction [RX3 gene mutant form affects the expression of CCDC142 mRNA] (PMID 27941970)
- the compound inhibits the reaction [RX3 gene mutant form affects the expression of CCDC149B mRNA] (PMID 27941970)
- the compound inhibits the reaction [RX3 gene mutant form affects the expression of CCDC160 mRNA] (PMID 27941970)
- the compound inhibits the reaction [RX3 gene mutant form affects the expression of CCDC18 mRNA] (PMID 27941970)
- the compound inhibits the reaction [RX3 gene mutant form affects the expression of CCDC85A mRNA] (PMID 27941970)
- the compound inhibits the reaction [RX3 gene mutant form affects the expression of CCDC85CB mRNA] (PMID 27941970)
- the compound inhibits the reaction [RX3 gene mutant form affects the expression of CCDC92 mRNA] (PMID 27941970)
- the compound inhibits the reaction [RX3 gene mutant form affects the expression of CCDC93 mRNA] (PMID 27941970)
- the compound inhibits the reaction [RX3 gene mutant form affects the expression of CCKA mRNA] (PMID 27941970)
- the compound inhibits the reaction [RX3 gene mutant form affects the expression of CCL19B mRNA] (PMID 27941970)
- the compound inhibits the reaction [RX3 gene mutant form affects the expression of CCL44 mRNA] (PMID 27941970)
- the compound inhibits the reaction [RX3 gene mutant form affects the expression of CCNA2 mRNA] (PMID 27941970)
- the compound inhibits the reaction [RX3 gene mutant form affects the expression of CCNDBP1 mRNA] (PMID 27941970)
- the compound inhibits the reaction [RX3 gene mutant form affects the expression of CCNE1 mRNA] (PMID 27941970)
- the compound inhibits the reaction [RX3 gene mutant form affects the expression of CCNI mRNA] (PMID 27941970)
- the compound inhibits the reaction [RX3 gene mutant form affects the expression of CCSAPA mRNA] (PMID 27941970)
- the compound inhibits the reaction [RX3 gene mutant form affects the expression of CCT4 mRNA] (PMID 27941970)
- the compound inhibits the reaction [RX3 gene mutant form affects the expression of CCT5 mRNA] (PMID 27941970)
- the compound inhibits the reaction [RX3 gene mutant form affects the expression of CCT8 mRNA] (PMID 27941970)
- the compound inhibits the reaction [RX3 gene mutant form affects the expression of CD99L2 mRNA] (PMID 27941970)
- the compound inhibits the reaction [RX3 gene mutant form affects the expression of CDC34B mRNA] (PMID 27941970)
- the compound inhibits the reaction [RX3 gene mutant form affects the expression of CDC37L1 mRNA] (PMID 27941970)
- the compound inhibits the reaction [RX3 gene mutant form affects the expression of CDC42BPAA mRNA] (PMID 27941970)
- the compound inhibits the reaction [RX3 gene mutant form affects the expression of CDC42BPB mRNA] (PMID 27941970)
- the compound inhibits the reaction [RX3 gene mutant form affects the expression of CDC42EP1A mRNA] (PMID 27941970)
- the compound inhibits the reaction [RX3 gene mutant form affects the expression of CDC42EP4B mRNA] (PMID 27941970)
- the compound inhibits the reaction [RX3 gene mutant form affects the expression of CDCA5 mRNA] (PMID 27941970)
- the compound inhibits the reaction [RX3 gene mutant form affects the expression of CDCA7A mRNA] (PMID 27941970)
- the compound inhibits the reaction [RX3 gene mutant form affects the expression of CDCA7B mRNA] (PMID 27941970)
- the compound inhibits the reaction [RX3 gene mutant form affects the expression of CDH15 mRNA] (PMID 27941970)
- the compound inhibits the reaction [RX3 gene mutant form affects the expression of CDH8 mRNA] (PMID 27941970)
- the compound inhibits the reaction [RX3 gene mutant form affects the expression of CDHR1A mRNA] (PMID 27941970)
- the compound inhibits the reaction [RX3 gene mutant form affects the expression of CDK2 mRNA] (PMID 27941970)
- the compound inhibits the reaction [RX3 gene mutant form affects the expression of CDKN2AIPNL mRNA] (PMID 27941970)
- the compound inhibits the reaction [RX3 gene mutant form affects the expression of CDYL mRNA] (PMID 27941970)
- the compound inhibits the reaction [RX3 gene mutant form affects the expression of CEBPA mRNA] (PMID 27941970)
- the compound inhibits the reaction [RX3 gene mutant form affects the expression of CEBPZ mRNA] (PMID 27941970)
- the compound inhibits the reaction [RX3 gene mutant form affects the expression of CELA1 mRNA] (PMID 27941970)
- the compound inhibits the reaction [RX3 gene mutant form affects the expression of CELF1 mRNA] (PMID 27941970)
- the compound inhibits the reaction [RX3 gene mutant form affects the expression of CELF4 mRNA] (PMID 27941970)
- the compound inhibits the reaction [RX3 gene mutant form affects the expression of CEP170B mRNA] (PMID 27941970)
- the compound inhibits the reaction [RX3 gene mutant form affects the expression of CEP290 mRNA] (PMID 27941970)
- the compound inhibits the reaction [RX3 gene mutant form affects the expression of CEP85 mRNA] (PMID 27941970)
- the compound inhibits the reaction [RX3 gene mutant form affects the expression of CERS1 mRNA] (PMID 27941970)
- the compound inhibits the reaction [RX3 gene mutant form affects the expression of CFBL mRNA] (PMID 27941970)
- the compound inhibits the reaction [RX3 gene mutant form affects the expression of CFD mRNA] (PMID 27941970)
- the compound inhibits the reaction [RX3 gene mutant form affects the expression of CHAF1B mRNA] (PMID 27941970)
- the compound inhibits the reaction [RX3 gene mutant form affects the expression of CHCHD10 mRNA] (PMID 27941970)
- the compound inhibits the reaction [RX3 gene mutant form affects the expression of CHCHD3 mRNA] (PMID 27941970)
- the compound inhibits the reaction [RX3 gene mutant form affects the expression of CHD1L mRNA] (PMID 27941970)
- the compound inhibits the reaction [RX3 gene mutant form affects the expression of CHD3 mRNA] (PMID 27941970)
- the compound inhibits the reaction [RX3 gene mutant form affects the expression of CHD4B mRNA] (PMID 27941970)
- the compound inhibits the reaction [RX3 gene mutant form affects the expression of CHFR mRNA] (PMID 27941970)
- the compound inhibits the reaction [RX3 gene mutant form affects the expression of CHIC1 mRNA] (PMID 27941970)
- the compound inhibits the reaction [RX3 gene mutant form affects the expression of CHIC2 mRNA] (PMID 27941970)
- the compound inhibits the reaction [RX3 gene mutant form affects the expression of CHKB mRNA] (PMID 27941970)
- the compound inhibits the reaction [RX3 gene mutant form affects the expression of CHMP5A mRNA] (PMID 27941970)
- the compound inhibits the reaction [RX3 gene mutant form affects the expression of CHMP7 mRNA] (PMID 27941970)
- the compound inhibits the reaction [RX3 gene mutant form affects the expression of CHPT1 mRNA] (PMID 27941970)
- the compound inhibits the reaction [RX3 gene mutant form affects the expression of CHRAC1 mRNA] (PMID 27941970)
- the compound inhibits the reaction [RX3 gene mutant form affects the expression of CHRNA5 mRNA] (PMID 27941970)
- the compound inhibits the reaction [RX3 gene mutant form affects the expression of CHRNB2 mRNA] (PMID 27941970)
- the compound inhibits the reaction [RX3 gene mutant form affects the expression of CHRNB3A mRNA] (PMID 27941970)
- the compound inhibits the reaction [RX3 gene mutant form affects the expression of CIAO2A mRNA] (PMID 27941970)
- the compound inhibits the reaction [RX3 gene mutant form affects the expression of CILP mRNA] (PMID 27941970)
- the compound inhibits the reaction [RX3 gene mutant form affects the expression of CILP2 mRNA] (PMID 27941970)
- the compound inhibits the reaction [RX3 gene mutant form affects the expression of CISD2 mRNA] (PMID 27941970)
- the compound inhibits the reaction [RX3 gene mutant form affects the expression of CISHB mRNA] (PMID 27941970)
- the compound inhibits the reaction [RX3 gene mutant form affects the expression of CITED2 mRNA] (PMID 27941970)
- the compound inhibits the reaction [RX3 gene mutant form affects the expression of CKBA mRNA] (PMID 27941970)
- the compound inhibits the reaction [RX3 gene mutant form affects the expression of CLCN6 mRNA] (PMID 27941970)
- the compound inhibits the reaction [RX3 gene mutant form affects the expression of CLDN11B mRNA] (PMID 27941970)
- the compound inhibits the reaction [RX3 gene mutant form affects the expression of CLDN15A mRNA] (PMID 27941970)
- the compound inhibits the reaction [RX3 gene mutant form affects the expression of CLDN15LA mRNA] (PMID 27941970)
- the compound inhibits the reaction [RX3 gene mutant form affects the expression of CLDN3D mRNA] (PMID 27941970)
- the compound inhibits the reaction [RX3 gene mutant form affects the expression of CLDNA mRNA] (PMID 27941970)
- the compound inhibits the reaction [RX3 gene mutant form affects the expression of CLIC3 mRNA] (PMID 27941970)
- the compound inhibits the reaction [RX3 gene mutant form affects the expression of CLIC4 mRNA] (PMID 27941970)
- the compound inhibits the reaction [RX3 gene mutant form affects the expression of CLIP1A mRNA] (PMID 27941970)
- the compound inhibits the reaction [RX3 gene mutant form affects the expression of CLMN mRNA] (PMID 27941970)
- the compound inhibits the reaction [RX3 gene mutant form affects the expression of CLOCKB mRNA] (PMID 27941970)
- the compound inhibits the reaction [RX3 gene mutant form affects the expression of CLPB mRNA] (PMID 27941970)
- the compound inhibits the reaction [RX3 gene mutant form affects the expression of CLPP mRNA] (PMID 27941970)
- the compound inhibits the reaction [RX3 gene mutant form affects the expression of CLPTM1 mRNA] (PMID 27941970)
- the compound inhibits the reaction [RX3 gene mutant form affects the expression of CLPXA mRNA] (PMID 27941970)
- the compound inhibits the reaction [RX3 gene mutant form affects the expression of CLPXB mRNA] (PMID 27941970)
- the compound inhibits the reaction [RX3 gene mutant form affects the expression of CLSTN1 mRNA] (PMID 27941970)
- the compound inhibits the reaction [RX3 gene mutant form affects the expression of CLTCL1 mRNA] (PMID 27941970)
- the compound inhibits the reaction [RX3 gene mutant form affects the expression of CLUHA mRNA] (PMID 27941970)
- the compound inhibits the reaction [RX3 gene mutant form affects the expression of CMAH mRNA] (PMID 27941970)
- the compound inhibits the reaction [RX3 gene mutant form affects the expression of CMBL mRNA] (PMID 27941970)
- the compound inhibits the reaction [RX3 gene mutant form affects the expression of CMC1 mRNA] (PMID 27941970)
- the compound inhibits the reaction [RX3 gene mutant form affects the expression of CMTM6 mRNA] (PMID 27941970)
- the compound inhibits the reaction [RX3 gene mutant form affects the expression of CNBPA mRNA] (PMID 27941970)
- the compound inhibits the reaction [RX3 gene mutant form affects the expression of CNIH2 mRNA] (PMID 27941970)
- the compound inhibits the reaction [RX3 gene mutant form affects the expression of CNIH3 mRNA] (PMID 27941970)
- the compound inhibits the reaction [RX3 gene mutant form affects the expression of CNOT6L mRNA] (PMID 27941970)
- the compound inhibits the reaction [RX3 gene mutant form affects the expression of CNPY1 mRNA] (PMID 27941970)
- the compound inhibits the reaction [RX3 gene mutant form affects the expression of CNSTB mRNA] (PMID 27941970)
- the compound inhibits the reaction [RX3 gene mutant form affects the expression of CNTFR mRNA] (PMID 27941970)
- the compound inhibits the reaction [RX3 gene mutant form affects the expression of CNTN1B mRNA] (PMID 27941970)
- the compound inhibits the reaction [RX3 gene mutant form affects the expression of COA6 mRNA] (PMID 27941970)
- the compound inhibits the reaction [RX3 gene mutant form affects the expression of COBL mRNA] (PMID 27941970)
- the compound inhibits the reaction [RX3 gene mutant form affects the expression of COG3 mRNA] (PMID 27941970)
- the compound inhibits the reaction [RX3 gene mutant form affects the expression of COG4 mRNA] (PMID 27941970)
- the compound inhibits the reaction [RX3 gene mutant form affects the expression of COG7 mRNA] (PMID 27941970)
- the compound inhibits the reaction [RX3 gene mutant form affects the expression of COL11A1A mRNA] (PMID 27941970)
- the compound inhibits the reaction [RX3 gene mutant form affects the expression of COL11A2 mRNA] (PMID 27941970)
- Alendronate promotes the reaction [the compound results in decreased expression of COL1A1A mRNA] (PMID 38442791)
- the compound inhibits the reaction [RX3 gene mutant form affects the expression of COL1A1A mRNA] (PMID 27941970)
- pinoresinol diglucoside inhibits the reaction [the compound results in decreased expression of COL1A1A mRNA] (PMID 38442791)
- the compound inhibits the reaction [RX3 gene mutant form affects the expression of COL1A1B mRNA] (PMID 27941970)
- the compound inhibits the reaction [RX3 gene mutant form affects the expression of COL1A2 mRNA] (PMID 27941970)
- the compound inhibits the reaction [RX3 gene mutant form affects the expression of COL24A1 mRNA] (PMID 27941970)
- the compound inhibits the reaction [RX3 gene mutant form affects the expression of COL27A1A mRNA] (PMID 27941970)
- the compound inhibits the reaction [RX3 gene mutant form affects the expression of COL4A2 mRNA] (PMID 27941970)
- the compound inhibits the reaction [RX3 gene mutant form affects the expression of COL9A3 mRNA] (PMID 27941970)
- the compound inhibits the reaction [RX3 gene mutant form affects the expression of COLQ mRNA] (PMID 27941970)
- the compound inhibits the reaction [RX3 gene mutant form affects the expression of COMTA mRNA] (PMID 27941970)
- the compound inhibits the reaction [RX3 gene mutant form affects the expression of COMTD1 mRNA] (PMID 27941970)
- the compound inhibits the reaction [RX3 gene mutant form affects the expression of COPA mRNA] (PMID 27941970)
- the compound inhibits the reaction [RX3 gene mutant form affects the expression of COPB1 mRNA] (PMID 27941970)
- the compound inhibits the reaction [RX3 gene mutant form affects the expression of COPG2 mRNA] (PMID 27941970)
- the compound inhibits the reaction [RX3 gene mutant form affects the expression of COPS2 mRNA] (PMID 27941970)
- the compound inhibits the reaction [RX3 gene mutant form affects the expression of COPZ2 mRNA] (PMID 27941970)
- the compound inhibits the reaction [RX3 gene mutant form affects the expression of COQ10B mRNA] (PMID 27941970)
- the compound inhibits the reaction [RX3 gene mutant form affects the expression of COQ5 mRNA] (PMID 27941970)
- the compound inhibits the reaction [RX3 gene mutant form affects the expression of COQ7 mRNA] (PMID 27941970)
- the compound inhibits the reaction [RX3 gene mutant form affects the expression of COQ8B mRNA] (PMID 27941970)
- the compound inhibits the reaction [RX3 gene mutant form affects the expression of COQ9 mRNA] (PMID 27941970)
- the compound inhibits the reaction [RX3 gene mutant form affects the expression of CORO1CB mRNA] (PMID 27941970)
- the compound inhibits the reaction [RX3 gene mutant form affects the expression of CORO2A mRNA] (PMID 27941970)
- the compound inhibits the reaction [RX3 gene mutant form affects the expression of COTL1 mRNA] (PMID 27941970)
- the compound inhibits the reaction [RX3 gene mutant form affects the expression of COX10 mRNA] (PMID 27941970)
- the compound inhibits the reaction [RX3 gene mutant form affects the expression of COX16 mRNA] (PMID 27941970)
- the compound inhibits the reaction [RX3 gene mutant form affects the expression of COX6A1 mRNA] (PMID 27941970)
- the compound inhibits the reaction [RX3 gene mutant form affects the expression of COX6B1 mRNA] (PMID 27941970)
- the compound inhibits the reaction [RX3 gene mutant form affects the expression of COX6B2 mRNA] (PMID 27941970)
- the compound inhibits the reaction [RX3 gene mutant form affects the expression of COX6C mRNA] (PMID 27941970)
- the compound inhibits the reaction [RX3 gene mutant form affects the expression of COX7A1 mRNA] (PMID 27941970)
- the compound inhibits the reaction [RX3 gene mutant form affects the expression of CPEB3 mRNA] (PMID 27941970)
- the compound inhibits the reaction [RX3 gene mutant form affects the expression of CPLX2 mRNA] (PMID 27941970)
- the compound inhibits the reaction [RX3 gene mutant form affects the expression of CPO mRNA] (PMID 27941970)
- the compound inhibits the reaction [RX3 gene mutant form affects the expression of CPPED1 mRNA] (PMID 27941970)
- the compound inhibits the reaction [RX3 gene mutant form affects the expression of CPSF1 mRNA] (PMID 27941970)
- the compound inhibits the reaction [RX3 gene mutant form affects the expression of CPT1A2B mRNA] (PMID 27941970)
- the compound inhibits the reaction [RX3 gene mutant form affects the expression of CPT1AB mRNA] (PMID 27941970)
- the compound inhibits the reaction [RX3 gene mutant form affects the expression of CPT1B mRNA] (PMID 27941970)
- the compound inhibits the reaction [RX3 gene mutant form affects the expression of CPTP mRNA] (PMID 27941970)
- the compound inhibits the reaction [RX3 gene mutant form affects the expression of CRATB mRNA] (PMID 27941970)
- the compound inhibits the reaction [RX3 gene mutant form affects the expression of CRCP mRNA] (PMID 27941970)
- the compound inhibits the reaction [RX3 gene mutant form affects the expression of CREB1A mRNA] (PMID 27941970)
- the compound inhibits the reaction [RX3 gene mutant form affects the expression of CREB3L1 mRNA] (PMID 27941970)
- the compound inhibits the reaction [RX3 gene mutant form affects the expression of CRIP1 mRNA] (PMID 27941970)
- the compound inhibits the reaction [RX3 gene mutant form affects the expression of CRIP2 mRNA] (PMID 27941970)
- the compound inhibits the reaction [RX3 gene mutant form affects the expression of CRLS1 mRNA] (PMID 27941970)
- the compound inhibits the reaction [RX3 gene mutant form affects the expression of CROT mRNA] (PMID 27941970)
- the compound inhibits the reaction [RX3 gene mutant form affects the expression of CRPPA mRNA] (PMID 27941970)
- the compound inhibits the reaction [RX3 gene mutant form affects the expression of CRYGN2 mRNA] (PMID 27941970)
- the compound inhibits the reaction [RX3 gene mutant form affects the expression of CRYL1 mRNA] (PMID 27941970)
- the compound inhibits the reaction [RX3 gene mutant form affects the expression of CRYZL1 mRNA] (PMID 27941970)
- the compound inhibits the reaction [RX3 gene mutant form affects the expression of CSNK1G1 mRNA] (PMID 27941970)
- the compound inhibits the reaction [RX3 gene mutant form affects the expression of CSPP1 mRNA] (PMID 27941970)
- the compound inhibits the reaction [RX3 gene mutant form affects the expression of CSRNP1A mRNA] (PMID 27941970)
- the compound inhibits the reaction [RX3 gene mutant form affects the expression of CSRP2 mRNA] (PMID 27941970)
- the compound inhibits the reaction [RX3 gene mutant form affects the expression of CST3 mRNA] (PMID 27941970)
- the compound inhibits the reaction [RX3 gene mutant form affects the expression of CTDNEP1B mRNA] (PMID 27941970)
- the compound inhibits the reaction [RX3 gene mutant form affects the expression of CTDSP2 mRNA] (PMID 27941970)
- the compound inhibits the reaction [RX3 gene mutant form affects the expression of CTDSPL2A mRNA] (PMID 27941970)
- the compound inhibits the reaction [RX3 gene mutant form affects the expression of CTDSPL2B mRNA] (PMID 27941970)
- the compound inhibits the reaction [RX3 gene mutant form affects the expression of CTHRC1A mRNA] (PMID 27941970)
- the compound inhibits the reaction [RX3 gene mutant form affects the expression of CTNNA2 mRNA] (PMID 27941970)
- Alendronate promotes the reaction [the compound results in decreased expression of CTNNB1 mRNA] (PMID 38442791)
- pinoresinol diglucoside inhibits the reaction [the compound results in decreased expression of CTNNB1 mRNA] (PMID 38442791)
- the compound inhibits the reaction [RX3 gene mutant form affects the expression of CTNS mRNA] (PMID 27941970)
- the compound inhibits the reaction [RX3 gene mutant form affects the expression of CTPS1A mRNA] (PMID 27941970)
- the compound inhibits the reaction [RX3 gene mutant form affects the expression of CTSBA mRNA] (PMID 27941970)

Compound: Dexamethasone (MeSH D003907)
